MNXR154071: Formation of 5-Hydroxy-Hexanoate

Reaction: hexanoate + 2 H(+) + O2 + NADPH = 5-hydroxyhexanoic acid + NADP(+) + H2O
Mass and charge balanced.
Compounds:
- hexanoate (MNXM1653; chebi:17120), C6H11O2, charge -1, SMILES CCCCCC(=O)[O-]
- H(+) (MNXM1; mnx:PROTON), H, charge 1, SMILES [H+]
- O2 (MNXM735438; chebi:15379), O2, charge 0, SMILES O=O
- NADPH (MNXM738702; chebi:57783), C21H26N7O17P3, charge -4, SMILES NC(=O)C1=CN([C@@H]2O[C@H](COP(=O)([O-])OP(=O)([O-])OC[C@H]3O[C@@H](N4C=NC5=C4N=CN=C5N)[C@H](OP(=O)([O-])[O-])[C@@H]3O)[C@@H](O)[C@H]2O)C=CC1
- 5-hydroxyhexanoic acid (MNXM38155; chebi:131434), C6H12O3, charge 0, SMILES CC(O)CCCC(=O)O
- NADP(+) (MNXM5; chebi:58349), C21H25N7O17P3, charge -3, SMILES NC(=O)C1=CC=C[N+]([C@@H]2O[C@H](COP(=O)([O-])OP(=O)([O-])OC[C@H]3O[C@@H](N4C=NC5=C4N=CN=C5N)[C@H](OP(=O)([O-])[O-])[C@@H]3O)[C@@H](O)[C@H]2O)=C1
- H2O (WATER; mnx:WATER), H2O, charge 0, SMILES [H]O[H]

The same reaction in each source database:
- BiGG 5OHHEXAc (Formation of 5-Hydroxy-Hexanoate): H2O H2O + Nicotinamide adenine dinucleotide phosphate + 5-Hydroxyhexanoic Acid = H+ + Nicotinamide adenine dinucleotide phosphate - reduced + O2 O2 + Caproic Acid
- VMH 5OHHEXAc: O2 + h + Nicotinamide adenine dinucleotide phosphate - reduced + Caproic Acid => Water + Nicotinamide adenine dinucleotide phosphate + 5-Hydroxyhexanoic Acid
